Reaction: N-acetyl-D-glucosamine + Reducing GlcNAc removed form of n2m2nmasn (w/o peptide) = N2m2nmasn (w/o peptide linkage) + H2O
Not balanced or not checked.

The same reaction in each source database:
- BiGG: N-Acetyl-D-glucosamine + Reducing GlcNAc removed form of n2m2nmasn (w/o peptide) = H2O H2O + N2m2nmasn (w/o peptide linkage)

Names: Endo-beta-N-acetylglucosaminidase; Endo-beta-N-acetylglucosaminidase, lysosomal

Source identifiers: BiGG ENGASE2, BiGG ENGASE2ly
MetaNetX MNXR97920
